SK&F 82958
Homo sapiens, Comparative Toxicogenomics Database, MeSH C071262

SK&F 82958 affects the localization of protein:
- DRD1 (PMID 15985612)

Interactions in context:
- SCH 23390 inhibits the reaction [SK&F 82958 affects the localization of DRD1 protein] (PMID 15985612)
- SK&F 82958 binds to and results in increased activity of DRD1 protein (PMID 15985612)
